(D-Hiv-D-Val-L-Lac-L-Val)3-[thioesterase domain] (cpd48979) in ModelSEED biochemistry

formula C57H96N7O20R2, charge 1; SMILES *[NH2+][C@@H](COC(=O)[C@@H](NC(=O)[C@H](C)OC(=O)[C@H](NC(=O)[C@H](OC(=O)[C@@H](NC(=O)[C@H](C)OC(=O)[C@H](NC(=O)[C@H](OC(=O)[C@@H](NC(=O)[C@H](C)OC(=O)[C@H](NC(=O)[C@H](O)C(C)C)C(C)C)C(C)C)C(C)C)C(C)C)C(C)C)C(C)C)C(C)C)C(C)C)C(*)=O

Synonyms: valinomycin dodecadepsipeptide-[thioesterase domain]

MetaCyc Valinomycin-Dodecadepsipeptide-TE-Domain

Formed in:
- 2 D-Hiv-D-Val-L-Lac-L-Val-[valyl-carrier protein] + D-Hiv-D-Val-L-Lac-L-Val-[thioesterase domain] <=> 2 a holo-[valyl-carrier protein] + (D-Hiv-D-Val-L-Lac-L-Val)3-[thioesterase domain] (rxn57590)
Consumed in:
- (D-Hiv-D-Val-L-Lac-L-Val)3-[thioesterase domain] <=> valinomycin + a terminal thioesterase domain (rxn58673)